Thermodynamics of the reactions of pantothenase (EC 3.5.1.22), NIST TECRDB

pantothenate + H2O = pantoic acid + beta-alanine
  Airas R.K.; Acta Chem. Scand.; 43 386 (1989). Method: paper chromatography and radioactivity. Buffer: Tris (0.025 mol dm-3) and Tricine (0.025 mol dm-3).
  - K' 0.0411, T 287.75 K, pH 8.1, rating B
  - K' 0.0664, T 292.35 K, pH 8.1, rating B
  - K' 0.0655, T 295.65 K, pH 8.1, rating B
  - K' 0.079, T 298.15 K, pH 8.1, rating B
  - K' 0.0383, T 284.95 K, pH 8.1, rating B
  - K' 0.0764, T 299.25 K, pH 8.1, rating B